qiangxin
Rattus norvegicus, Comparative Toxicogenomics Database, MeSH C530394

Interactions in context:
- KLF5 protein affects the reaction [qiangxin affects the reaction [Doxorubicin affects the expression of BAX protein]] (PMID 36805482)
- qiangxin affects the reaction [Doxorubicin affects the expression of BAX protein] (PMID 36805482)
- KLF5 protein affects the reaction [qiangxin affects the reaction [Doxorubicin affects the expression of BCL2 protein]] (PMID 36805482)
- qiangxin affects the reaction [Doxorubicin affects the expression of BCL2 protein] (PMID 36805482)
- KLF5 protein affects the reaction [qiangxin affects the reaction [Doxorubicin affects the expression of CASP3 protein]] (PMID 36805482)
- qiangxin affects the reaction [Doxorubicin affects the expression of CASP3 protein] (PMID 36805482)
- KLF5 protein affects the reaction [qiangxin affects the reaction [Doxorubicin affects the expression of HK2 protein]] (PMID 36805482)
- qiangxin affects the reaction [Doxorubicin affects the expression of HK2 protein] (PMID 36805482)
- KLF5 protein affects the reaction [qiangxin affects the reaction [Doxorubicin affects the expression of KLF5 protein]] (PMID 36805482)
- KLF5 protein affects the reaction [qiangxin affects the reaction [Doxorubicin affects the expression of SLC2A1 protein]] (PMID 36805482)
- KLF5 protein affects the reaction [qiangxin affects the reaction [Doxorubicin affects the expression of SLC2A4 protein]] (PMID 36805482)
- qiangxin affects the reaction [Doxorubicin affects the expression of KLF5 mRNA] (PMID 36805482)
- qiangxin affects the reaction [Doxorubicin affects the expression of KLF5 protein] (PMID 36805482)
- qiangxin affects the reaction [Doxorubicin affects the expression of SLC2A1 protein] (PMID 36805482)
- qiangxin affects the reaction [Doxorubicin affects the expression of SLC2A4 protein] (PMID 36805482)

Effects on cell and tissue processes:
- BCL2 protein inhibits the reaction [qiangxin inhibits the reaction [Doxorubicin results in increased apoptotic process]], in Myocytes, Cardiac, Cell Line, Transformed (PMID 36805482)
- KLF5 protein affects the reaction [qiangxin inhibits the reaction [Doxorubicin results in increased apoptotic process]], in Myocytes, Cardiac, Cell Line, Transformed (PMID 36805482)
- qiangxin inhibits the reaction [Doxorubicin results in increased apoptotic process], in Myocytes, Cardiac, Cell Line, Transformed (PMID 36805482)
- HK2 protein affects the reaction [KLF5 protein affects the reaction [qiangxin inhibits the reaction [[Doxorubicin affects ATP metabolic process] which results in decreased abundance of Adenosine Triphosphate]]], in Myocytes, Cardiac, Cell Line, Transformed (PMID 36805482)
- KLF5 protein affects the reaction [qiangxin inhibits the reaction [[Doxorubicin affects ATP metabolic process] which results in decreased abundance of Adenosine Triphosphate]], in Myocytes, Cardiac, Cell Line, Transformed (PMID 36805482)
- qiangxin inhibits the reaction [[Doxorubicin affects ATP metabolic process] which results in decreased abundance of Adenosine Triphosphate], in Myocytes, Cardiac, Cell Line, Transformed (PMID 36805482)
- qiangxin inhibits the reaction [Doxorubicin results in decreased cellular metabolic process], in Myocytes, Cardiac, Cell Line, Transformed (PMID 36805482)
- KLF5 protein affects the reaction [qiangxin inhibits the reaction [Doxorubicin affects cellular respiration]], in Myocytes, Cardiac, Cell Line, Transformed (PMID 36805482)
- qiangxin inhibits the reaction [Doxorubicin affects cellular respiration], in Myocytes, Cardiac, Cell Line, Transformed (PMID 36805482)
- HK2 protein affects the reaction [KLF5 protein affects the reaction [qiangxin inhibits the reaction [[Doxorubicin affects glucose import] which results in decreased uptake of Glucose]]], in Myocytes, Cardiac, Cell Line, Transformed (PMID 36805482)
- KLF5 protein affects the reaction [qiangxin inhibits the reaction [[Doxorubicin affects glucose import] which results in decreased uptake of Glucose]], in Myocytes, Cardiac, Cell Line, Transformed (PMID 36805482)
- qiangxin inhibits the reaction [[Doxorubicin affects glucose import] which results in decreased uptake of Glucose], in Myocytes, Cardiac, Cell Line, Transformed (PMID 36805482)
- qiangxin inhibits the reaction [[Doxorubicin affects NADP metabolic process] which results in decreased abundance of NADP], in Myocytes, Cardiac, Cell Line, Transformed (PMID 36805482)
